butyloxycarbonyl-phenylalanyl-leucyl-phenylalanyl-leucyl-phenylalanine
Homo sapiens, Comparative Toxicogenomics Database, MeSH C033373

Interactions in context:
- butyloxycarbonyl-phenylalanyl-leucyl-phenylalanyl-leucyl-phenylalanine inhibits the reaction [16-(4-fluorophenoxy)lipoxin A4 results in increased expression of HMOX1 protein] (PMID 15901601)
